A lipid-related gene of Saccharomyces cerevisiae S288c (LIPID MAPS Proteome Database).

EC Number: 5.5.1.4
Catalytic Activity: D-glucose 6-phosphate = 1D-myo-inositol 3- phosphate.
Cofactor: Name=NAD(+); Xref=ChEBI:CHEBI:57540;
Pathway: Polyol metabolism; myo-inositol biosynthesis; myo- inositol from D-glucose 6-phosphate: step 1/2.
Similarity: Belongs to the myo-inositol 1-phosphate synthase family
Similarity: Belongs to the myo-inositol 1-phosphate synthase family. {ECO:0000305}.
Subcellular Location: Cytoplasm.
KEGG pathways: Biosynthesis of secondary metabolites; Inositol phosphate metabolism; Metabolic pathways
BioCyc pathways: myo-inositol biosynthesis
Reactome pathways: Inositol phosphate metabolism; Metabolism; Synthesis of IP2, IP, and Ins in the cytosol
GO function: inositol-3-phosphate synthase activity (IDA)
GO process: inositol biosynthetic process (IDA); phospholipid biosynthetic process (IEA)
GO component: cytoplasm (IDA)
Domains: Myo-inositol-1-phosphate synthase; Myo-inositol-1-phosphate synthase, GAPDH-like; NAD(P)-binding domain

Name of this entry: INO1, inositol-3-phosphate synthase INO1 (Saccharomyces cerevisiae S288c).